stellatate (cpd35905) in ModelSEED biochemistry

formula C25H37O2, charge -1, mass 369.566; SMILES C=C(C)[C@H]1CC[C@]2(C)[C@@H]1CC[C@]1(C)C/C=C(\C(=O)[O-])CC/C=C(\C)CC[C@H]12; InChIKey FSKFLBQJBSQQKA-DMZCBJAKSA-M

Synonyms: (3S,3aR,5aR,7Z,11E,14aR,14bR)-5a,12,14b-trimethyl-3-(prop-1-en-2-yl)-1,2,3,3a,4,5,5a,6,9,10,13,14,14a,14b-tetradecahydrocycloundeca[e]indene-8-carboxylate; stellatic acid

MetaCyc CPD-18556; ChEBI 167454

Formed in:
- 3 O2 + 3 Reduced flavin + stellata-2,6,19-triene <=> 4 H2O + 4 H+ + 3 Flavin + stellatate (rxn41395, EC 1.14.14.M35)
- O2 + Reduced flavin + stellatic aldehyde <=> H2O + 2 H+ + Flavin + stellatate (rxn43282)
- 3 O2 + stellata-2,6,19-triene + 3 reduced [NADPH--hemoprotein reductase] <=> 4 H2O + 4 H+ + stellatate + 3 oxidized [NADPH--hemoprotein reductase] (rxn56149)